Pathway figure: PDGF-mediated signaling pathways for proteoglycan synthesis have classic and novel components
Paper: Vascular wall proteoglycan synthesis and structure as a target for the prevention of atherosclerosis. Peter J Little, et al. Vasc Health Risk Manag. 2007 Feb;3(1):117-124. PMC1994044, F2
Possible Homo sapiens genes, matched automatically to the figure's text: PDGFD, PDGFB, PDGFRB, PDGFA, PDGFC, PDGFRA

Caption: PDGF-mediated signaling pathways for proteoglycan synthesis have classic and novel components. The PDGF stimulated signaling pathway for proteoglycan core protein expression is of the classic type as associated with proliferation and is sensitive to the PDGF receptor tyrosine kinase inhibitor, genistein. GAG elongation is not sensitive to genistein and the effect of genistein on the PDGF effect to increase the 6:4 sulfation ratio is unknown. The implication is that GAG elongation may be mediated by a completely novel PDGF signaling pathway which would provide an opportunity for the development of a specific therapeutic agent targeting GAG elongation but not other PDGF responses.Abbreviations: GAG: glycosaminoglycan; PDGF: platelet-derived growth factor.
